# Proline Metabolism (SMP0002297, PW002365)

Organism: Saccharomyces cerevisiae
Category: Metabolite Pathway / Metabolic

## Summary
The biosynthesis of L-proline in E. coli involves L-glutamic acid being phosphorylated through an ATP driven glutamate 5-kinase resulting in a L-glutamic acid 5-phosphate. This compound is then reduced through a NADPH driven gamma glutamyl phosphate reductase resulting in the release of a phosphate, a NADP and a L-glutamic gamma-semialdehyde. L-glutamic gamma-semialdehyde is dehydrated spontaneously, resulting in a release of water,hydrogen ion and 1-Pyrroline-5-carboxylic acid. The latter compound is reduced by an NADPH driven pyrroline-5-carboxylate reductase which is subsequently reduced to L-proline. L-proline works as a repressor of the pyrroline-5-carboxylate reductase enzyme and glutamate 5-kinase. In E. coli, the biosynthesis of L-proline from L-glutamate is governed by three genetic loci namely proB, proA and proC. The first reaction in the pathway is catalyzed by γ-glutamyl kinase, encoded by proB . The second reaction, NADPH-dependent reduction of γ-glutamyl phosphate to glutamate-5-semialdehyde, in the pathway is catalyzed by glutamate-5-semialdehyde dehydrogenase, encoded by proA . These two enzymes aggregate into a multimeric bi-functional enzyme complex known as γ-glutamyl kinase-GP-reductase multienzyme complex. It is believed that the complex formation serves to protect the highly labile glutamyl phosphate from the hostile nucleophilic and aqueous environment found in the cell . The final step in the pathway, the reduction of pyrroline 5-carboxylate to L-proline, is catalyzed by an NADPH-dependent pyrroline-5-carboxylate reductase encoded by proC . Proline is metabolized by being converted back to L-glutamate, which is further degraded to α-ketoglutarate, an intermediate of the TCA cycle. The process by which proline is turned into L-glutamate starts with L-proline interacting with ubiquinone through a bifunctional protein putA resulting in an ubiquinol, a hydrogen ion and a 1-pyrroline-5-carboxylic acid. The latter compound is then hydrated spontaneously resulting in a L-glutamic gamma-semialdehyde. This compound is then processed by interacting with water through an NAD driven bifunctional protein putA resulting in a hydrogen ion, NADH and L-glutamic acid.

## Proteins
Pyrroline-5-carboxylate reductase (PRO3, P32263); Glutamate 5-kinase (PRO1, P32264); gamma-glutamyl phosphate reductase (PRO2, P54885); Aldehyde dehydrogenase 2, mitochondrial (ALD2, P32872)

## Metabolites
1-Pyrroline-5-carboxylic acid; Adenosine diphosphate; Adenosine triphosphate; Hydrogen Ion; L-Glutamic acid; L-Glutamic acid 5-phosphate; L-Glutamic γ-semialdehyde; L-Proline; NAD; NADH; NADP; NADPH; Phosphate; Ubiquinol-1; Ubiquinone-1; Water; γ-L-glutamyl 5-phosphate

## Reactions and transport
1. Hydrogen Ion + L-Glutamic acid 5-phosphate + NADPH => NADP + L-Glutamic γ-semialdehyde + Phosphate; enzyme: glutamate-5-semialdehyde dehydrogenase (PRO2); EC 1.2.1.41
2. L-Glutamic γ-semialdehyde => Water + 1-Pyrroline-5-carboxylic acid + Hydrogen Ion
3. Water + 1-Pyrroline-5-carboxylic acid + Hydrogen Ion => L-Glutamic γ-semialdehyde; spontaneous
4. Water + L-Glutamic γ-semialdehyde + NAD => NADH + L-Glutamic acid + 2 Hydrogen Ion; enzyme: proline dehydrogenase (ALD2)
5. L-Glutamic acid [Periplasmic Space] + Adenosine triphosphate [Cytosol] + Water [Cytosol] => Adenosine diphosphate [Cytosol] + Phosphate [Cytosol] + Hydrogen Ion [Cytosol] + L-Glutamic acid [Cytosol]; enzyme: glutamate / aspartate ABC transporter in Inner Membrane
6. L-Glutamic acid + Adenosine triphosphate => Adenosine diphosphate + γ-L-glutamyl 5-phosphate; enzyme: γ-glutamyl kinase (PRO1); EC 2.7.2.11
7. 1-Pyrroline-5-carboxylic acid + Hydrogen Ion + NADPH => NADP + L-Proline; enzyme: pyrroline-5-carboxylate reductase (PRO3); EC 1.5.1.2
8. Ubiquinone-1 + L-Proline => 1-Pyrroline-5-carboxylic acid + Hydrogen Ion + Ubiquinol-1; enzyme: proline dehydrogenase (ALD2); EC 1.5.5.2

## Regulation
L-Proline inhibits (-) pyrroline-5-carboxylate reductase (PRO3)
L-Proline inhibits (-) γ-glutamyl kinase (PRO1)

## References
PMID 6997271, PMID 3045517, PMID 1350780, PMID 12513997, PMID 11390663, PMID 10640599, PMID 9169867, PMID 24374639, PMID 1592829, PMID 1352771, PMID 1508147, PMID 8896266, PMID 9169874